Curated chemical-gene interactions, Comparative Toxicogenomics Database (part 4 of 4)
Organism: Mus musculus

- [lipopolysaccharide, E coli O55-B5 affects nitric oxide metabolic process] which results in increased abundance of the compound, in Brain (PMID 33516661)
- [lipopolysaccharide, E coli O55-B5 affects nitric oxide metabolic process] which results in increased secretion of the compound, in Lung (PMID 37369159)
- [lipopolysaccharide, E coli O55-B5 results in increased nitric oxide metabolic process] which results in increased abundance of the compound, in Microglia, Cell Line, Transformed (PMID 35272244)
- [Lipopolysaccharides affects nitric oxide metabolic process] which results in increased abundance of the compound, in RAW 264.7 Cells (PMID 33285210, 37390879, 38447874)
- [Lipopolysaccharides affects nitric oxide metabolic process] which results in increased abundance of the compound, in Ascitic Fluid (PMID 37177863)
- [Lipopolysaccharides affects nitric oxide metabolic process] which results in increased abundance of the compound, in Microglia, Cell Line (PMID 39032793)
- [Lipopolysaccharides affects nitric oxide metabolic process] which results in increased abundance of the compound, in Lung (PMID 38901789)
- [[Lipopolysaccharides co-treated with IFNG protein] affects nitric oxide metabolic process] which results in increased abundance of the compound, in Brain, Microglia, Cells, Cultured (PMID 29501766)
- [[Lipopolysaccharides co-treated with IL10 protein] affects nitric oxide metabolic process] which results in decreased abundance of the compound, in Ascitic Fluid (PMID 37177863)
- [[Lipopolysaccharides co-treated with Uric Acid] affects nitric oxide metabolic process] which results in increased abundance of the compound, in RAW 264.7 Cells (PMID 36796188)
- [[Lipopolysaccharides co-treated with Uric Acid] affects nitric oxide metabolic process] which results in increased abundance of the compound, in Bone Marrow Cells, Macrophages, Cells, Cultured (PMID 36796188)
- [Lipopolysaccharides results in increased nitric oxide metabolic process] which results in increased abundance of the compound, in Microglia, Cell Line, Transformed (PMID 37115471)
- lupeol inhibits the reaction [[[Vehicle Emissions results in increased abundance of Particulate Matter] which affects nitric oxide metabolic process] which results in increased abundance of the compound], in Lung (PMID 39067743)
- Luteolin inhibits the reaction [[Lipopolysaccharides affects nitric oxide metabolic process] which results in increased abundance of the compound], in RAW 264.7 Cells (PMID 37390879)
- Minocycline inhibits the reaction [[[sodium arsenite results in increased abundance of Arsenic] which affects nitric oxide metabolic process] which results in increased secretion of the compound], in Brain, Microglia (PMID 35351628)
- Nicorandil inhibits the reaction [[Folic Acid affects nitric oxide metabolic process] which results in increased abundance of the compound], in Kidney (PMID 33404076)
- nuciferine inhibits the reaction [[lipopolysaccharide, E. coli O26-B6 results in increased nitric oxide metabolic process] which results in increased abundance of the compound], in RAW 264.7 Cells, Macrophages (PMID 36219321)
- Oils, Volatile inhibits the reaction [[Bleomycin affects nitric oxide metabolic process] which results in increased abundance of the compound], in Lung (PMID 28850077)
- [Ovalbumin affects nitric oxide metabolic process] which results in increased abundance of the compound, in Lung (PMID 33146439)
- [Paroxetine affects nitric oxide metabolic process] which results in decreased abundance of the compound, in Serum (PMID 36740106)
- [Pentylenetetrazole affects nitric oxide metabolic process] which results in increased abundance of the compound, in Prefrontal Cortex (PMID 32450180)
- [Pentylenetetrazole affects nitric oxide metabolic process] which results in increased abundance of the compound, in Hippocampus (PMID 32450180)
- [Pentylenetetrazole affects nitric oxide metabolic process] which results in increased abundance of the compound, in Thalamus (PMID 32450180)
- [[Phosphorus, Dietary co-treated with Cisplatin] affects nitric oxide metabolic process] which results in decreased abundance of the compound, in Kidney (PMID 39332792)
- protocatechuic acid inhibits the reaction [[sodium arsenite affects nitric oxide metabolic process] which results in increased abundance of the compound], in Cerebral Cortex (PMID 33497687)
- Quercetin analog inhibits the reaction [[Indomethacin affects nitric oxide metabolic process] which results in increased abundance of the compound], in Stomach (PMID 38447874)
- Quercetin analog inhibits the reaction [[Lipopolysaccharides affects nitric oxide metabolic process] which results in increased abundance of the compound], in RAW 264.7 Cells (PMID 38447874)
- Quercetin inhibits the reaction [[Indomethacin affects nitric oxide metabolic process] which results in increased abundance of the compound], in Stomach (PMID 38447874)
- Quercetin inhibits the reaction [[Lipopolysaccharides affects nitric oxide metabolic process] which results in increased abundance of the compound], in RAW 264.7 Cells (PMID 37390879, 38447874)
- [Rotenone affects nitric oxide metabolic process] which results in increased abundance of the compound, in Cerebellum (PMID 31714633)
- S-allylmercapto-N-acetylcysteine inhibits the reaction [[lipopolysaccharide, E coli O55-B5 affects nitric oxide metabolic process] which results in increased secretion of the compound], in Lung (PMID 37369159)
- Sildenafil Citrate inhibits the reaction [[Paroxetine affects nitric oxide metabolic process] which results in decreased abundance of the compound], in Serum (PMID 36740106)
- [sodium arsenite affects nitric oxide metabolic process] which results in decreased abundance of the compound, in Serum (PMID 38101599)
- [sodium arsenite affects nitric oxide metabolic process] which results in increased abundance of the compound, in Testis (PMID 33242462)
- [sodium arsenite affects nitric oxide metabolic process] which results in increased abundance of the compound, in Cerebral Cortex (PMID 33497687)
- [sodium arsenite affects nitric oxide metabolic process] which results in increased abundance of the compound, in Liver (PMID 39182636)
- [[sodium arsenite results in increased abundance of Arsenic] which affects nitric oxide metabolic process] which results in increased abundance of the compound, in Brain, Microglia (PMID 35777461)
- [[sodium arsenite results in increased abundance of Arsenic] which affects nitric oxide metabolic process] which results in increased secretion of the compound, in Brain, Microglia (PMID 35351628)
- Sodium Benzoate inhibits the reaction [[Adenine affects nitric oxide metabolic process] which results in increased abundance of the compound], in Kidney (PMID 36849798)
- [Streptozocin affects nitric oxide metabolic process] which results in increased abundance of the compound, in Neurons, Cell Line, Tumor (PMID 30607903)
- [Streptozocin results in increased nitric oxide metabolic process] which results in increased abundance of the compound, in Neurons, Cell Line, Tumor (PMID 30607903)
- Sulfasalazine inhibits the reaction [[Dextran Sulfate affects nitric oxide metabolic process] which results in increased abundance of the compound], in Testis (PMID 28421826)
- SYP-5 compound affects the reaction [ALDH2 protein affects the reaction [[[Formaldehyde affects the susceptibility to lipopolysaccharide, Escherichia coli O111 B4] which affects nitric oxide metabolic process] which affects the abundance of the compound]], in RAW 264.7 Cells (PMID 37638564)
- SYP-5 compound affects the reaction [[[Formaldehyde affects the susceptibility to lipopolysaccharide, Escherichia coli O111 B4] which affects nitric oxide metabolic process] which affects the abundance of the compound], in RAW 264.7 Cells (PMID 37638564)
- syringin inhibits the reaction [[Ovalbumin affects nitric oxide metabolic process] which results in increased abundance of the compound], in Lung (PMID 33146439)
- TLR4 protein affects the reaction [[Lipopolysaccharides affects nitric oxide metabolic process] which results in increased abundance of the compound], in Ascitic Fluid (PMID 37177863)
- TLR4 protein affects the reaction [TNFRSF1A protein affects the reaction [[Lipopolysaccharides affects nitric oxide metabolic process] which results in increased abundance of the compound]], in Ascitic Fluid (PMID 37177863)
- [TLR4 protein co-treated with TNFRSF1A protein] affects the reaction [[Lipopolysaccharides affects nitric oxide metabolic process] which results in increased abundance of the compound], in Ascitic Fluid (PMID 37177863)
- TNFRSF1A protein affects the reaction [[Lipopolysaccharides affects nitric oxide metabolic process] which results in increased abundance of the compound], in Ascitic Fluid (PMID 37177863)
- TNFRSF1A protein affects the reaction [TLR4 protein affects the reaction [[Lipopolysaccharides affects nitric oxide metabolic process] which results in increased abundance of the compound]], in Ascitic Fluid (PMID 37177863)
- Trimetazidine inhibits the reaction [[Folic Acid affects nitric oxide metabolic process] which results in increased abundance of the compound], in Kidney (PMID 35191561)
- [[Vehicle Emissions results in increased abundance of Particulate Matter] which affects nitric oxide metabolic process] which results in increased abundance of the compound, in Lung (PMID 39067743)
- balanophonin inhibits the reaction [[Lipopolysaccharides results in increased nitric oxide production involved in inflammatory response] which results in increased secretion of the compound], in RAW 264.7 Cells (PMID 21191767)
- [Catechin results in decreased nitric oxide production involved in inflammatory response] which results in decreased abundance of the compound, in Cell Line, Tumor, RAW 264.7 Cells (PMID 34581093)
- cordycepin inhibits the reaction [[Lipopolysaccharides results in increased nitric oxide production involved in inflammatory response] which results in increased abundance of the compound], in RAW 264.7 Cells (PMID 16899239)
- isolariciresinol inhibits the reaction [[Lipopolysaccharides results in increased nitric oxide production involved in inflammatory response] which results in increased secretion of the compound], in RAW 264.7 Cells (PMID 21191767)
- [Lipopolysaccharides results in increased nitric oxide production involved in inflammatory response] which results in increased abundance of the compound, in RAW 264.7 Cells (PMID 16899239, 23535395, 32187984)
- [Lipopolysaccharides results in increased nitric oxide production involved in inflammatory response] which results in increased secretion of the compound, in RAW 264.7 Cells (PMID 21191767)
- luteolin-7-O-glucuronide inhibits the reaction [[Lipopolysaccharides results in increased nitric oxide production involved in inflammatory response] which results in increased abundance of the compound], in RAW 264.7 Cells (PMID 32187984)
- morroniside inhibits the reaction [[Lipopolysaccharides results in increased nitric oxide production involved in inflammatory response] which results in increased abundance of the compound], in RAW 264.7 Cells (PMID 34029560)
- pinoresinol inhibits the reaction [[Lipopolysaccharides results in increased nitric oxide production involved in inflammatory response] which results in increased secretion of the compound], in RAW 264.7 Cells (PMID 21191767)
- scutellarein tetramethyl ether inhibits the reaction [[Lipopolysaccharides results in increased nitric oxide production involved in inflammatory response] which results in increased abundance of the compound], in RAW 264.7 Cells (PMID 23535395)
- syringaresinol inhibits the reaction [[Lipopolysaccharides results in increased nitric oxide production involved in inflammatory response] which results in increased secretion of the compound], in RAW 264.7 Cells (PMID 21191767)
- zinc protoporphyrin inhibits the reaction [morroniside inhibits the reaction [[Lipopolysaccharides results in increased nitric oxide production involved in inflammatory response] which results in increased abundance of the compound]], in RAW 264.7 Cells (PMID 34029560)
- 10-methyl-3-(6-methylpyridin-3-yl)-9,10,11,12-tetrahydro-8H-(1,4)diazepino(5',6'-4,5)thieno(3,2-f)quinolin-8-one inhibits the reaction [[Lipopolysaccharides affects nitric oxide transport] which results in increased export of the compound], in RAW 264.7 Cells (PMID 28629242)
- 1,1-dimethylbutyl-1-deoxy-Delta(9)-THC inhibits the reaction [[lipopolysaccharide, E coli O55-B5 affects nitric oxide transport] which results in increased secretion of the compound], in Brain, Microglia, Cells, Cultured (PMID 30620895)
- 2',4'-dihydroxy-6'-methoxy-3',5'-dimethylchalcone inhibits the reaction [[lipopolysaccharide, Escherichia coli O111 B4 results in increased nitric oxide transport] which results in increased secretion of the compound], in RAW 264.7 Cells, Extracellular Space (PMID 31029725)
- 2-chloro-5-nitrobenzanilide affects the reaction [caryophyllene inhibits the reaction [[lipopolysaccharide, E coli O55-B5 affects nitric oxide transport] which results in increased secretion of the compound]], in Brain, Microglia, Cells, Cultured (PMID 30620895)
- [3,4-di-O-caffeoylquinic acid co-treated with 3,5-dicaffeoylquinic acid co-treated with 4,5-dicaffeoyl quinic acid] inhibits the reaction [[lipopolysaccharide, Escherichia coli O111 B4 results in increased nitric oxide transport] which results in increased secretion of the compound], in RAW 264.7 Cells (PMID 30654100)
- Acetylcysteine inhibits the reaction [azoxystrobin inhibits the reaction [[Lipopolysaccharides affects nitric oxide transport] which results in increased secretion of the compound]], in Peritoneum, Macrophages (PMID 33226166)
- Acetylcysteine inhibits the reaction [iprodione inhibits the reaction [[Lipopolysaccharides affects nitric oxide transport] which results in increased secretion of the compound]], in Peritoneum, Macrophages (PMID 33226166)
- azoxystrobin inhibits the reaction [[Lipopolysaccharides affects nitric oxide transport] which results in increased secretion of the compound], in Peritoneum, Macrophages (PMID 33226166)
- caryophyllene inhibits the reaction [[lipopolysaccharide, E coli O55-B5 affects nitric oxide transport] which results in increased secretion of the compound], in Brain, Microglia, Cells, Cultured (PMID 30620895)
- [diallyl disulfide affects nitric oxide transport] which results in decreased secretion of the compound, in RAW 264.7 Cells (PMID 34896185)
- diallyl disulfide inhibits the reaction [[lipopolysaccharide, Escherichia coli O111 B4 affects nitric oxide transport] which results in increased secretion of the compound], in RAW 264.7 Cells (PMID 34896185)
- doramapimod inhibits the reaction [[Lipopolysaccharides affects nitric oxide transport] which results in increased export of the compound], in RAW 264.7 Cells (PMID 28629242)
- Folic Acid inhibits the reaction [[lipopolysaccharide, E coli O55-B5 affects nitric oxide transport] which results in increased secretion of the compound], in Microglia, Cell Line, Transformed, Extracellular Fluid (PMID 27738387)
- Imipramine affects the reaction [caryophyllene inhibits the reaction [[lipopolysaccharide, E coli O55-B5 affects nitric oxide transport] which results in increased secretion of the compound]], in Brain, Microglia, Cells, Cultured (PMID 30620895)
- Imipramine inhibits the reaction [[lipopolysaccharide, E coli O55-B5 affects nitric oxide transport] which results in increased secretion of the compound], in Brain, Microglia, Cells, Cultured (PMID 30620895)
- iodopravadoline inhibits the reaction [1,1-dimethylbutyl-1-deoxy-Delta(9)-THC inhibits the reaction [[lipopolysaccharide, E coli O55-B5 affects nitric oxide transport] which results in increased secretion of the compound]], in Brain, Microglia, Cells, Cultured (PMID 30620895)
- iodopravadoline inhibits the reaction [caryophyllene inhibits the reaction [[lipopolysaccharide, E coli O55-B5 affects nitric oxide transport] which results in increased secretion of the compound]], in Brain, Microglia, Cells, Cultured (PMID 30620895)
- iprodione inhibits the reaction [[Lipopolysaccharides affects nitric oxide transport] which results in increased secretion of the compound], in Peritoneum, Macrophages (PMID 33226166)
- [lipopolysaccharide, E coli O55-B5 affects nitric oxide transport] which results in increased secretion of the compound, in Microglia, Cell Line, Transformed, Extracellular Fluid (PMID 27738387)
- [lipopolysaccharide, E coli O55-B5 affects nitric oxide transport] which results in increased secretion of the compound, in Brain, Microglia, Cells, Cultured (PMID 30620895)
- [lipopolysaccharide, Escherichia coli O111 B4 affects nitric oxide transport] which results in increased secretion of the compound, in RAW 264.7 Cells (PMID 34896185)
- [lipopolysaccharide, Escherichia coli O111 B4 results in increased nitric oxide transport] which results in increased secretion of the compound, in RAW 264.7 Cells (PMID 30654100)
- [lipopolysaccharide, Escherichia coli O111 B4 results in increased nitric oxide transport] which results in increased secretion of the compound, in RAW 264.7 Cells, Extracellular Space (PMID 31029725)
- [Lipopolysaccharides affects nitric oxide transport] which results in increased export of the compound, in RAW 264.7 Cells (PMID 28629242)
- [Lipopolysaccharides affects nitric oxide transport] which results in increased secretion of the compound, in Peritoneum, Macrophages (PMID 33226166)
- [Lipopolysaccharides results in increased nitric oxide transport] which results in increased export of the compound, in RAW 264.7 Cells (PMID 33631283)
- NFE2L2 protein affects the reaction [diallyl disulfide inhibits the reaction [[lipopolysaccharide, Escherichia coli O111 B4 affects nitric oxide transport] which results in increased secretion of the compound]], in RAW 264.7 Cells (PMID 34896185)
- NFE2L2 protein affects the reaction [[lipopolysaccharide, Escherichia coli O111 B4 affects nitric oxide transport] which results in increased secretion of the compound], in RAW 264.7 Cells (PMID 34896185)
- Plant Extracts inhibits the reaction [[lipopolysaccharide, Escherichia coli O111 B4 results in increased nitric oxide transport] which results in increased secretion of the compound], in RAW 264.7 Cells, Extracellular Space (PMID 31029725)
- SB 203580 inhibits the reaction [[Lipopolysaccharides affects nitric oxide transport] which results in increased export of the compound], in RAW 264.7 Cells (PMID 28629242)
- Sterols inhibits the reaction [[Lipopolysaccharides results in increased nitric oxide transport] which results in increased export of the compound], in RAW 264.7 Cells (PMID 33631283)
- tin protoporphyrin IX inhibits the reaction [Plant Extracts inhibits the reaction [[lipopolysaccharide, Escherichia coli O111 B4 results in increased nitric oxide transport] which results in increased secretion of the compound]], in Bone Marrow, Macrophages, Cells, Cultured, Extracellular Space (PMID 31029725)
- VX-745 inhibits the reaction [[Lipopolysaccharides affects nitric oxide transport] which results in increased export of the compound], in RAW 264.7 Cells (PMID 28629242)
- [[ANGPTL2 gene mutant form results in decreased positive regulation of defense response to bacterium] which results in decreased positive regulation of innate immune response] which results in decreased chemical synthesis of the compound, in Bone Marrow Cells, Macrophages (PMID 27402837)
- balanophonin inhibits the reaction [[Lipopolysaccharides results in increased positive regulation of nitric oxide biosynthetic process] which results in increased secretion of the compound], in RAW 264.7 Cells (PMID 21191767)
- [bisphenol A results in increased positive regulation of nitric oxide biosynthetic process] which results in increased secretion of the compound, in RAW 264.7 Cells (PMID 33706241)
- Dithiothreitol inhibits the reaction [linderalactone inhibits the reaction [[Lipopolysaccharides results in increased positive regulation of nitric oxide biosynthetic process] which results in increased abundance of the compound]], in RAW 264.7 Cells (PMID 37741124)
- hinokiflavone inhibits the reaction [[Lipopolysaccharides results in increased positive regulation of nitric oxide biosynthetic process] which results in increased abundance of the compound], in RAW 264.7 Cells (PMID 29673161)
- isolariciresinol inhibits the reaction [[Lipopolysaccharides results in increased positive regulation of nitric oxide biosynthetic process] which results in increased secretion of the compound], in RAW 264.7 Cells (PMID 21191767)
- linderalactone inhibits the reaction [[Lipopolysaccharides results in increased positive regulation of nitric oxide biosynthetic process] which results in increased abundance of the compound], in RAW 264.7 Cells (PMID 37741124)
- linderalactone inhibits the reaction [[Lipopolysaccharides results in increased positive regulation of nitric oxide biosynthetic process] which results in increased abundance of the compound], in Bone Marrow, Macrophages, Cells, Cultured (PMID 37741124)
- [lipopolysaccharide, E coli O55-B5 results in increased positive regulation of nitric oxide biosynthetic process] which results in increased secretion of the compound, in RAW 264.7 Cells (PMID 33706241)
- [lipopolysaccharide, Escherichia coli O111 B4 results in increased positive regulation of nitric oxide biosynthetic process] which results in increased secretion of the compound, in RAW 264.7 Cells (PMID 32471037)
- [Lipopolysaccharides results in increased positive regulation of nitric oxide biosynthetic process] which results in increased abundance of the compound, in RAW 264.7 Cells (PMID 15748625, 18981583, 21612567)
- [Lipopolysaccharides results in increased positive regulation of nitric oxide biosynthetic process] which results in increased abundance of the compound, in Bone Marrow, Macrophages, Cells, Cultured (PMID 37741124)
- [Lipopolysaccharides results in increased positive regulation of nitric oxide biosynthetic process] which results in increased abundance of the compound, in Microglia, Cell Line (PMID 36671029)
- [Lipopolysaccharides results in increased positive regulation of nitric oxide biosynthetic process] which results in increased secretion of the compound, in RAW 264.7 Cells (PMID 21191767)
- Mercaptoethanol inhibits the reaction [linderalactone inhibits the reaction [[Lipopolysaccharides results in increased positive regulation of nitric oxide biosynthetic process] which results in increased abundance of the compound]], in RAW 264.7 Cells (PMID 37741124)
- pinoresinol inhibits the reaction [[Lipopolysaccharides results in increased positive regulation of nitric oxide biosynthetic process] which results in increased secretion of the compound], in RAW 264.7 Cells (PMID 21191767)
- platycodin D inhibits the reaction [[Lipopolysaccharides results in increased positive regulation of nitric oxide biosynthetic process] which results in increased abundance of the compound], in RAW 264.7 Cells (PMID 15748625)
- prosapogenin D methyl ester inhibits the reaction [[Lipopolysaccharides results in increased positive regulation of nitric oxide biosynthetic process] which results in increased abundance of the compound], in RAW 264.7 Cells (PMID 18981583)
- sanggenone C inhibits the reaction [[Lipopolysaccharides results in increased positive regulation of nitric oxide biosynthetic process] which results in increased abundance of the compound], in RAW 264.7 Cells (PMID 21612567)
- sanggenon O inhibits the reaction [[Lipopolysaccharides results in increased positive regulation of nitric oxide biosynthetic process] which results in increased abundance of the compound], in RAW 264.7 Cells (PMID 21612567)
- spinasterol inhibits the reaction [[Lipopolysaccharides results in increased positive regulation of nitric oxide biosynthetic process] which results in increased abundance of the compound], in Microglia, Cell Line (PMID 36671029)
- stigmast-7-enol inhibits the reaction [[Lipopolysaccharides results in increased positive regulation of nitric oxide biosynthetic process] which results in increased abundance of the compound], in Microglia, Cell Line (PMID 36671029)
- syringaresinol inhibits the reaction [[Lipopolysaccharides results in increased positive regulation of nitric oxide biosynthetic process] which results in increased secretion of the compound], in RAW 264.7 Cells (PMID 21191767)
- Methionine inhibits the reaction [[sodium arsenite results in decreased positive regulation of nitric-oxide synthase activity] which results in decreased abundance of the compound], in Brain (PMID 21560223)
- [sodium arsenite results in decreased positive regulation of nitric-oxide synthase activity] which results in decreased abundance of the compound, in Brain (PMID 21560223)
- [Indomethacin co-treated with the compound deficiency] inhibits the reaction [Acetylcholine inhibits the reaction [Phenylephrine results in increased positive regulation of vasoconstriction]], in Kidney Glomerulus, Arterioles (PMID 21832210)
- [Indomethacin co-treated with the compound deficiency] promotes the reaction [Streptozocin inhibits the reaction [Acetylcholine inhibits the reaction [Phenylephrine results in increased positive regulation of vasoconstriction]]], in Kidney Glomerulus, Arterioles (PMID 21832210)
- 3-(4-chlorophenylselanyl)-1-methyl-1H-indole inhibits the reaction [[Lipopolysaccharides affects reactive nitrogen species metabolic process] which results in increased abundance of the compound], in Prefrontal Cortex (PMID 33038329)
- 3-(4-chlorophenylselanyl)-1-methyl-1H-indole inhibits the reaction [[Lipopolysaccharides affects reactive nitrogen species metabolic process] which results in increased abundance of the compound], in Hippocampus (PMID 33038329)
- [Lipopolysaccharides affects reactive nitrogen species metabolic process] which results in increased abundance of the compound, in Prefrontal Cortex (PMID 33038329)
- [Lipopolysaccharides affects reactive nitrogen species metabolic process] which results in increased abundance of the compound, in Hippocampus (PMID 33038329)
- the compound deficiency results in increased regulation of blood pressure, in Cardiovascular System (PMID 18339647)
- the compound affects regulation of mitochondrial membrane potential, in Thymocytes (PMID 9237665)
- [ASS1 protein results in increased susceptibility to the compound] which results in increased vasodilation, in Leg, Arteries (PMID 25033204)

Compound: Nitric Oxide (MeSH D009569)
